Organism: Homo sapiens

Regulation collected from pathway and interaction resources:
- TP53 (Cellular tumor antigen p53) acts on [this gene product] [SPIKE; PMID 16584535]
- Signalling regulators without a cited paper, each activates [this gene product]: TGFBR2 [Wang]
- AR (Androgen receptor) regulates transcription of [this gene product] [HTRIdb; PMID 20610535]
- TP53 (Cellular tumor antigen p53) induces transcription of [this gene product] [ARACNe-GTEx, DoRothEA-A, HTRI, HTRIdb, PAZAR, DoRothEA confidence A; PMID 16980608]
- Binding partners, no direction known: ASCC1 [HINT, HPRD, IntAct; PMID 29997253, 33961781, 12077347]; ASCC2 [BioGRID, HINT, IntAct; PMID 30875366, 33139697, 29997253, 33961781]; SKIL [HPRD, SPIKE; PMID 15231748]; TRIP4 [HINT, HPRD; PMID 12077347, 33961781]

Intercellular roles and location: intracellular

Target: ASCC3
Identifier: Q8N3C0
Protein name: Activating signal cointegrator 1 complex subunit 3